4-(4-Deoxy-alpha-D-gluc-4-enuronosyl)-D-galacturonate (cpd03648) in ModelSEED biochemistry

formula C12H14O12, charge -2, mass 350.0; SMILES O=C([O-])C1=C[C@H](O)[C@@H](O)[C@@H](O[C@@H]2[C@H](O)[C@@H](O)C(O)O[C@@H]2C(=O)[O-])O1; InChIKey LLVVMXFNKAHVEZ-GAWNPARCSA-L

Synonyms: 4-(4-Deoxy-alpha-D-galact-4-enuronosyl)-D-galacturonate; 4-(4-deoxy-alpha-D-galact-4-enosyluronic acid)-D-galacturonate dianion; 4-(4-deoxy-alpha-D-galact-4-enosyluronic acid)-D-galacturonate(2-); 4-(4-deoxy-alpha-D-galact-4-enuronosyl)-D-galacturonate; 4-(4-deoxy-alpha-D-galact-4-enuronosyl)-D-galacturonate dianion; 4-(4-deoxy-alpha-D-galact-4-enuronosyl)-D-galacturonate(2-); 4-(4-deoxy-alpha-D-gluc-4-enosyluronic acid)-D-galacturonate dianion; 4-(4-deoxy-alpha-D-gluc-4-enosyluronic acid)-D-galacturonic acid

KEGG C06118; MetaCyc CPD-11241; ChEBI 60189

Formed in:
- (nothing) => 4-(4-Deoxy-alpha-D-gluc-4-enuronosyl)-D-galacturonate (rxn14062, EC 4.2.2.2, 4.2.2.9)
- H2O + trigalacturonate <=> D-Galacturonate + 4-(4-Deoxy-alpha-D-gluc-4-enuronosyl)-D-galacturonate (rxn21844, EC 4.2.2.-)
- delta4,5-unsaturated trigalacturonate => 4-(4-Deoxy-alpha-D-gluc-4-enuronosyl)-D-galacturonate + 5-keto-4-deoxyuronate (rxn21845, EC 4.2.2.-)
- H2O => 4-(4-Deoxy-alpha-D-gluc-4-enuronosyl)-D-galacturonate (rxn31234, EC 4.2.2.2)
- an unsaturated pectate trisaccharide => 5-Dehydro-4-deoxy-D-glucuronate + 4-(4-Deoxy-alpha-D-gluc-4-enuronosyl)-D-galacturonate (rxn41908, EC 4.2.2.9)
- Pectate <=> 4-(4-Deoxy-alpha-D-gluc-4-enuronosyl)-D-galacturonate + [(1->4)-alpha-D-galacturonosyl](n-2) (rxn54220)
Consumed in:
- 4-(4-Deoxy-alpha-D-gluc-4-enuronosyl)-D-galacturonate => 2 5-Dehydro-4-deoxy-D-glucuronate (rxn03042, EC 4.2.2.6)
- 4-(4-Deoxy-alpha-D-gluc-4-enuronosyl)-D-galacturonate <=> 2 5-keto-4-deoxyuronate (rxn20491, EC 4.2.2.6)